Molecular mechanisms of oxidative stress-induced tumor immune escape
Immunometabolism and oxidative stress: roles and therapeutic strategies in cancer and aging. Nan-jie Zhou, et al. NPJ Aging. 2025 Dec;11(1). PMC12217376, F6

ROS affects NRF2 activation through PI3K-Akt pathway. ROS can affect the NF-κB pathway by affecting IκB kinase. ROS also promotes transcription and translation HIF-1α positive feedback via promoting the phosphorylation of NF-κB and affects the expression of NOX to promote the generation and aggregation of reactive oxygen species ROS. ROS affects the expression of NLRP3 inflammasome through NF-κB, induces the production of IL-18 and IL-1β, and affects the immune activity of T cells and dendritic cells. ROS promotes the production of IFN-γ and IL-6 and induces the expression of PD-L1 through the JAK-STAT pathway to achieve immune escape217–231

Automatic matches of the figure's words to Homo sapiens gene names (unchecked): NLRP3, IL6, STAT3, STAT1
